A KEGG ortholog group

[Functional classification]
  KEGG Orthology (KO) > Brite Hierarchies > Protein families: genetic information processing > Transcription factors
  Transcription factors > Eukaryotic type > Helix-turn-helix > Homeo domain Paired-related

Name of this ortholog: double homeobox protein
KEGG ortholog K24896
Symbol: DUX

[Genes in model organisms]
  Homo sapiens (human): DUXB, DUX4, 124905408, 124905409, 124905410, 124905411, 124905412, DUXA
  Mus musculus (house mouse): 100504180, Duxf4, Duxbl1, Dux
  Rattus norvegicus (rat): Dux4

[References]
  Booth HA and Holland PW. Annotation, nomenclature and evolution of four novel homeobox genes expressed in the human germ line. Gene 387:7-14 (2007) doi:10.1016/j.gene.2006.07.034
  Tohonen V et al. Novel PRD-like homeodomain transcription factors and retrotransposon elements in early human development. Nat Commun 6:8207 (2015) doi:10.1038/ncomms9207
  Ding H et al. Characterization of a double homeodomain protein (DUX1) encoded by a cDNA homologous to 3.3 kb dispersed repeated elements. Hum Mol Genet 7:1681-94 (1998) PMID:9736770
  Snider L et al. Facioscapulohumeral dystrophy: incomplete suppression of a retrotransposed gene. PLoS Genet 6:e1001181 (2010) doi:10.1371/journal.pgen.1001181
